Caption: Quercetin targeting via phase II enzyme pathway mediated through Nrf-2. When the cells are unstimulated under stress conditions, Keap-1 isolates Nrf-2 and exposes it to cul-e dependent ubiquitin ligase. This enzyme leads to the proteasomal cleavage of Nrf-2. In the meantime, quercetin degrades the Nrf-2 keap-1 complex and shifts the Nrf2 to the nucleus. Inside the nucleus, Nrf-2 binds to ARE, resulting in the production of phase II enzymes via Nrf-2 associated expression. NrF-2, nuclear factor erythroid 2 related factor-2; Ub, ubiquitin; ARE, anti-oxidant response element. Human colorectal adenocarcinoma cells and duodenal adenocarcinoma HuTu 80 cells were further identified as receiving a quercetin triggered boost in phase II oxidative stress (detoxification enzymes). Additionally, the time-dependent influence of quercetin on the transcriptional regulation of Nrf2 and its increased mRNA and protein expression was consistently observed in HepG2 and malignant mesothelioma cells [].
Paper: Quercetin and Its Nano-Scale Delivery Systems in Prostate Cancer Therapy: Paving the Way for Cancer Elimination and Reversing Chemoresistance. Yaseen Hussain, et al. Cancers (Basel). 2021 Apr;13(7):1602. PMC8036441, F4
Pathway figure: Quercetin targeting via phase II enzyme pathway mediated through Nrf-2
